Curated chemical-gene interactions, Comparative Toxicogenomics Database
Organism: Bos taurus

The compound metabolite results in decreased activity of protein:
- ACHE (PMID 33831382)

The compound results in decreased activity of protein:
- ACHE (PMID 33831382)

Interactions in context:
- the compound inhibits the reaction [Soman results in decreased activity of and results in increased phosphorylation of ACHE protein] (PMID 33831382)
- the compound metabolite inhibits the reaction [Soman results in decreased activity of and results in increased phosphorylation of ACHE protein] (PMID 33831382)

Compound: Memantine (MeSH D008559)
